EC 1.14.13.131: dimethyl-sulfide monooxygenase (BRENDA)
Reaction: Dimethyl sulfide + O2 + NADH + H+ = methanethiol + formaldehyde + NAD+ + H2O
Class: Oxidoreductases > Acting on paired donors, with incorporation or reduction of molecular oxygen > With NADH or NADPH as one donor, and incorporation of one atom of oxygen into the other donor
Synonyms: dimethylsulfide monooxygenase, DMS monooxygenase, DMS oxygenase
MetaCyc pathways: dimethyl sulfide degradation I

Boden, R.; Borodina, E.; Wood, A.; Kelly, D.; Murrell, J.; Schäfer, H. Purification and characterization of dimethylsulfide monooxygenase from Hyphomicrobium sulfonivorans (2011), J. Bacteriol., 193, 1250-1258.
Organisms: Hyphomicrobium sulfonivorans
Protein: dmoA (E9JFX9) (large subunit DmoA; enzyme belongs to flavin-linked monooxygenases of the luciferase family)
Substrates and products: diethyl sulfide + O2 + NADH -> ethanethiol + acetaldehyde + NAD+ + H2O (about 35% of the activity with dimethyl sulfide); dimethyl sulfide + O2 + NADH -> methanethiol + formaldehyde + NAD+ + H2O; ethylmethyl sulfide + O2 + NADH -> ? + NAD+ + H2O (about 50% of the activity with dimethyl sulfide); no activity with alkanesulfonates, aldehydes, nitrilotriacetate, or dibenzothiophenesulfone; propylmethyl sulfide + O2 + NADH -> ? + NAD+ + H2O (about 35% of the activity with dimethyl sulfide)
Cofactors: FMN (highest activity with cofactors FMN and NADH); little or no activity is observed with FAD, lumiflavin, riboflavin, or lumichrome in the presence of NADPH; NADH (highest activity with cofactors FMN and NADH. NADH plus FAD show 64% of the activity with NADH and FMN); NADPH (plus FMN, 4% of the activity with cofactors FMN and NADH)
Metals and ions: Fe2+ (18% restauration of activity in preparations previously depleted of cations, Mg2+ and Fe2+ together lead to 63% restauration); Mg2+ (10% restauration of activity in preparations previously depleted of cations, Mg2+ and Fe2+ together lead to 63% restauration); divalent cation required, no residual monooxygenase activity in preparations previously depleted of cations. None of the divalent cations, added alone or in combination, fully restores activity
Inhibitors (-): 8-anilinonaphthalenesulfonate (1 mM, almost complete inhibition); Cd2+ (1 mM, about 15% residual activity); Hg2+ (1 mM, about 5% residual activity); Pb2+ (1 mM, about 10% residual activity); umbelliferone (1 mM, almost complete inhibition)
KM: 0.0172 mM for Dimethyl sulfide (pH 7.4, 30°C)
kcat: 5.45 s-1 for Dimethyl sulfide (pH 7.4, 30°C)
Specific activity: 1.256 µmol/min/mg (pH 7.4, 30°C)
Subunits: dimer (1 * 53000 + 1 * 19000, SDS-PAGE. DmoA, 53-kDa FMNH2-dependent monooxygenase, and DmoB, 19-kDa NAD(P)H-dependent flavin oxidoreductase subunit)
Molecular weight: 19000 Da (1 * 53000 + 1 * 19000, SDS-PAGE. DmoA, 53-kDa FMNH2-dependent monooxygenase, and DmoB, 19-kDa NAD(P)H-dependent flavin oxidoreductase subunit); 53000 Da (1 * 53000 + 1 * 19000, SDS-PAGE. DmoA, 53-kDa FMNH2-dependent monooxygenase, and DmoB, 19-kDa NAD(P)H-dependent flavin oxidoreductase subunit); 73000 Da (gel filtration)
Cloning: 53 kDa subunit DmoA
Names used: dimethylsulfide monooxygenase; DMS monooxygenase

De Bont, J.; Van Dijken, J.; Harder, W. Dimethyl sulphoxide and dimethyl sulphide as a carbon, sulphur and energy source for growth of Hyphomicrobium S (1981), J. Gen. Microbiol., 127, 315-323.
Organisms: Hyphomicrobium sp.
Substrates and products: dimethyl sulfide + O2 + NADH + H+ -> methanethiol + formaldehyde + NAD+ + H2O
Function: physiological function (pathway of dimethyl sulfoxide metabolism involves an initial reduction to dimethyl sulfide, which is subsequently oxidized by the NADH-dependent mono-oxygenase to formaldehyde and methanethiol. Further oxidation of methanethiol is by a hydrogen peroxide-producing oxidase, again resulting in the production of formaldehyde)
Stability: unstable, more than 50% of the activity is lost when cell-free extracts are stored in ice for 2 h

Hammers, D.S.; Donaghy, C.M.; Heiss, S.L.; Harris, L.M.; Gordon, J.M.; Stevens, J.W.; Murray, L.P.; Schwab, A.D.; Hester, B.C.; Culpepper, M.A. Identification and characterization of a DmoB flavin oxidoreductase from a putative two-component DMS C-monooxygenase (2020), ACS Omega, 5, 9830-9838 .
Organisms: Arthrobacter globiformis
Substrates and products: FAD + NADH + H+ -> FADH2 + NAD+ (reaction of NAD(P)H-dependent flavin oxidoreductase subunit DmoB); FMN + NADPH + H+ -> FMN2 + NADP+ (reaction of NAD(P)H-dependent flavin oxidoreductase subunit DmoB); riboflavin + NADH + H+ -> reduced riboflavin + NAD+ (reaction of NAD(P)H-dependent flavin oxidoreductase subunit DmoB)
Cofactors: FMN (NAD(P)H-dependent flavin oxidoreductase subunit DmoB prefers the cosubstrates FMN and NADH. binds at a 1:1 stoichiometry with Kd value 1.11 microM); NADH (NAD(P)H-dependent flavin oxidoreductase subunit DmoB prefers the cosubstrates FMN and NADH)
KM: 0.0023 mM for NADH (pH 7.4, 25°C); 0.018 mM for FMN (pH 7.4, 25°C); 0.084 mM for FAD (pH 7.4, 25°C); 0.142 mM for riboflavin (pH 7.4, 25°C)
kcat/KM: 0.0003 mM-1 s-1 for riboflavin (pH 7.4, 25°C); 0.0006 mM-1 s-1 for FAD (pH 7.4, 25°C); 0.004 mM-1 s-1 for FMN (pH 7.4, 25°C); 0.021 mM-1 s-1 for NADH (pH 7.4, 25°C)
Subunits: dimer (recombinant subunit DmoB, 2 * 19000, SDS-PAGE, 2 * 19385, calculated from sequence)
Molecular weight: 39500 Da (recombinant subunit DmoB, gel filtration)
Application: synthesis (upon expression in Escherichia coli, DmoA and DmoB subunits are able to generate product, albeit at a lower turnover than the natively expressed enzyme. No static protein-protein interactions are observed under the conditions tested between the two subunits)

Cao, H.; Wang, P.; Peng, M.; Shao, X.; Chen, X.; Li, C. Crystal structure of the dimethylsulfide monooxygenase DmoA from Hyphomicrobium sulfonivorans (2018), Acta Crystallogr. F Struct. Biol. Commun., 74, 781-786 .
Organisms: Hyphomicrobium sulfonivorans
Protein: dmoA (E9JFX9)
Crystal structure: structure to 2.28 A resolution and comparison with those of its homologues long-chain alkane monooxygenase LadA and dibenzothiophene sulfone monooxygenase BdsA. Their overall structures are similar, all share a conserved TIM-barrel fold which is composed of eight alpha-helices and eight beta-strands, and all have five additional insertions. The substrate-binding pocket of DmoA is smaller compared with those of LadA and BdsA
Cloning: expression in Escherichia coli
Names used: DmoA